Organism: Homo sapiens
Source: DGIdb, functional category of intercellular communication
Parent category: receptor

Members (884):
ACKR1, ACKR2, ACKR3, ACKR4, ADCYAP1R1, ADGRA1, ADGRA2, ADGRA3, ADGRB1, ADGRB2, ADGRB3, ADGRD1, ADGRD2, ADGRE1, ADGRE2, ADGRE3, ADGRE4P, ADGRE5, ADGRF1, ADGRF2P, ADGRF3, ADGRF4, ADGRF5, ADGRG1, ADGRG2, ADGRG3, ADGRG4, ADGRG5, ADGRG6, ADGRG7, ADGRL1, ADGRL2, ADGRL3, ADGRL4, ADGRV1, ADORA1, ADORA2A, ADORA2B, ADORA3, ADRA1A, ADRA1B, ADRA1D, ADRA2A, ADRA2B, ADRA2C, ADRB1, ADRB2, ADRB3, AGTR1, AGTR2
APLNR, AR, ARRB1, ARRB2, ARRDC4, AVPR1A, AVPR1B, AVPR2, BDKRB1, BDKRB2, BRS3, C3AR1, C5AR1, C5AR2, CALCR, CALCRL, CALY, CASR, CCKAR, CCKBR, CCR1, CCR10, CCR2, CCR3, CCR4, CCR5, CCR6, CCR7, CCR8, CCR9, CCRL2, CELSR1, CELSR2, CELSR3, CHRM1, CHRM2, CHRM3, CHRM4, CHRM5, CMKLR1, CMKLR2, CNIH4, CNR1, CNR2, CRHR1, CRHR2, CX3CR1, CXCR1, CXCR2, CXCR3
CXCR4, CXCR5, CXCR6, CYSLTR1, CYSLTR2, DRD1, DRD2, DRD3, DRD4, DRD5, EDNRA, EDNRB, EFR3A, F2R, F2RL1, F2RL2, F2RL3, FFAR1, FFAR2, FFAR3, FFAR4, FPR1, FPR2, FPR3, FSHR, FZD1, FZD10, FZD2, FZD3, FZD4, FZD5, FZD6, FZD7, FZD8, FZD9, GABBR1, GABBR2, GALR1, GALR2, GALR3, GBF1, GCGR, GGA1, GGA2, GGA3, GHRHR, GHSR, GIPR, GLP1R, GLP2R
GNAI1, GNAI3, GNAS, GNAT1, GNAT3, GNB5, GNRHR, GNRHR2, GPBAR1, GPER1, GPM6A, GPR101, GPR119, GPR12, GPR132, GPR135, GPR137, GPR139, GPR141, GPR142, GPR143, GPR146, GPR148, GPR149, GPR15, GPR150, GPR151, GPR152, GPR153, GPR156, GPR157, GPR158, GPR160, GPR161, GPR162, GPR17, GPR171, GPR173, GPR174, GPR176, GPR179, GPR18, GPR182, GPR183, GPR19, GPR20, GPR21, GPR22, GPR25, GPR26
GPR27, GPR3, GPR31, GPR32, GPR33, GPR34, GPR35, GPR37, GPR37L1, GPR39, GPR4, GPR42, GPR45, GPR50, GPR52, GPR55, GPR6, GPR61, GPR62, GPR63, GPR65, GPR68, GPR75, GPR78, GPR82, GPR83, GPR84, GPR85, GPR87, GPR88, GPRC5A, GPRC5B, GPRC5C, GPRC5D, GPRC6A, GRK5, GRM1, GRM2, GRM3, GRM4, GRM5, GRM6, GRM7, GRM8, GRPR, HCAR1, HCAR2, HCAR3, HCRTR1, HCRTR2
HRH1, HRH2, HRH3, HRH4, HTR1A, HTR1B, HTR1D, HTR1E, HTR1F, HTR2A, HTR2B, HTR2C, HTR4, HTR5A, HTR6, HTR7, KISS1R, LGR4, LGR5, LGR6, LHCGR, LPAR1, LPAR2, LPAR3, LPAR4, LPAR5, LPAR6, LTB4R, LTB4R2, MAGEE1, MAS1, MAS1L, MC1R, MC2R, MC3R, MC4R, MC5R, MCHR1, MCHR2, MLNR, MRGPRD, MRGPRE, MRGPRF, MRGPRG, MRGPRX1, MRGPRX2, MRGPRX3, MRGPRX4, MTNR1A, MTNR1B
NALCN, NMBR, NMUR1, NMUR2, NPBWR1, NPBWR2, NPFFR1, NPFFR2, NPSR1, NPY1R, NPY2R, NPY4R, NPY5R, NPY6R, NTSR1, NTSR2, OPN1LW, OPN1MW, OPN1MW2, OPN1SW, OPN3, OPN4, OPN5, OPRD1, OPRK1, OPRL1, OPRM1, OR10A2, OR10A3, OR10A4, OR10A5, OR10A6, OR10A7, OR10AC1, OR10AD1, OR10AG1, OR10C1, OR10D3, OR10D4P, OR10G2, OR10G3, OR10G4, OR10G6, OR10G7, OR10G8, OR10G9, OR10H1, OR10H2, OR10H3, OR10H4
OR10H5, OR10J1, OR10J3, OR10J4, OR10J5, OR10J6P, OR10K1, OR10K2, OR10P1, OR10Q1, OR10R2, OR10S1, OR10T2, OR10V1, OR10W1, OR10X1, OR10Z1, OR11A1, OR11G2, OR11H1, OR11H12, OR11H2, OR11H4, OR11H6, OR11H7, OR11L1, OR12D1, OR12D2, OR12D3, OR13A1, OR13C2, OR13C3, OR13C4, OR13C5, OR13C6P, OR13C7, OR13C8, OR13C9, OR13D1, OR13F1, OR13G1, OR13H1, OR13J1, OR14A16, OR14A2, OR14C36, OR14I1, OR14J1, OR14K1, OR14L1
OR1A1, OR1A2, OR1B1, OR1C1, OR1D2, OR1D4, OR1D5, OR1E1, OR1E2, OR1E3, OR1F1, OR1F12P, OR1F2P, OR1G1, OR1I1, OR1J1, OR1J2, OR1J4, OR1K1, OR1L1, OR1L3, OR1L4, OR1L6, OR1L8, OR1M1, OR1N1, OR1N2, OR1P1, OR1Q1, OR1S1, OR1S2, OR2A1, OR2A12, OR2A14, OR2A2, OR2A25, OR2A4, OR2A5, OR2A7, OR2AE1, OR2AG1, OR2AG2, OR2AJ1, OR2AK2, OR2AP1, OR2AT4, OR2B11, OR2B2, OR2B3, OR2B6
OR2B8, OR2C1, OR2C3, OR2D2, OR2D3, OR2F1, OR2F2, OR2G2, OR2G3, OR2G6, OR2H1, OR2H2, OR2I1, OR2J1, OR2J2, OR2J3, OR2K2, OR2L13, OR2L2, OR2L3, OR2L5, OR2L8, OR2M2, OR2M3, OR2M4, OR2M5, OR2M7, OR2S2, OR2T1, OR2T10, OR2T11, OR2T12, OR2T2, OR2T27, OR2T29, OR2T3, OR2T33, OR2T34, OR2T35, OR2T4, OR2T5, OR2T6, OR2T7, OR2T8, OR2V1, OR2V2, OR2W1, OR2W3, OR2W5P, OR2W6P
OR2Y1, OR2Z1, OR3A1, OR3A2, OR3A3, OR3A4P, OR4A15, OR4A16, OR4A47, OR4A4P, OR4A5, OR4A8, OR4B1, OR4C11, OR4C12, OR4C13, OR4C15, OR4C16, OR4C3, OR4C45, OR4C46, OR4C5, OR4C6, OR4D1, OR4D10, OR4D11, OR4D2, OR4D5, OR4D6, OR4D9, OR4E1, OR4E2, OR4F15, OR4F17, OR4F21, OR4F3, OR4F4, OR4F5, OR4F6, OR4K1, OR4K13, OR4K14, OR4K15, OR4K17, OR4K2, OR4K3, OR4K5, OR4L1, OR4M1, OR4M2
OR4M2B, OR4N2, OR4N4, OR4N4C, OR4N5, OR4P4, OR4Q2, OR4Q3, OR4S1, OR4S2, OR4X1, OR4X2, OR51A2, OR51A4, OR51A7, OR51B2, OR51B4, OR51B5, OR51B6, OR51C1, OR51D1, OR51E1, OR51E2, OR51F1, OR51F2, OR51G1, OR51G2, OR51H1, OR51I1, OR51I2, OR51J1, OR51L1, OR51M1, OR51Q1, OR51S1, OR51T1, OR51V1, OR52A1, OR52A4P, OR52A5, OR52B2, OR52B4, OR52B6, OR52D1, OR52E1, OR52E2, OR52E4, OR52E5, OR52E6, OR52E8
OR52H1, OR52I1, OR52I2, OR52J3, OR52K1, OR52K2, OR52L1, OR52L2P, OR52M1, OR52N1, OR52N2, OR52N4, OR52N5, OR52P1, OR52R1, OR52W1, OR52Z1P, OR56A1, OR56A3, OR56A4, OR56A5, OR56B1, OR56B2, OR56B4, OR5A1, OR5A2, OR5AC1, OR5AC2, OR5AK2, OR5AK3P, OR5AL1, OR5AN1, OR5AP2, OR5AR1, OR5AS1, OR5AU1, OR5B12, OR5B17, OR5B2, OR5B21, OR5B3, OR5BS1, OR5C1, OR5D13, OR5D14, OR5D16, OR5D18, OR5F1, OR5G3, OR5H1
OR5H14, OR5H15, OR5H2, OR5H6, OR5H8, OR5I1, OR5J2, OR5K1, OR5K2, OR5K3, OR5K4, OR5L1, OR5L2, OR5M1, OR5M10, OR5M11, OR5M3, OR5M8, OR5M9, OR5P2, OR5P3, OR5T1, OR5T2, OR5T3, OR5V1, OR5W2, OR6A2, OR6B1, OR6B2, OR6B3, OR6C1, OR6C2, OR6C3, OR6C4, OR6C6, OR6C65, OR6C68, OR6C70, OR6C74, OR6C75, OR6C76, OR6F1, OR6J1, OR6K2, OR6K3, OR6K6, OR6M1, OR6N1, OR6N2, OR6P1
OR6Q1, OR6S1, OR6T1, OR6V1, OR6X1, OR6Y1, OR7A10, OR7A17, OR7A2P, OR7A5, OR7C1, OR7C2, OR7D2, OR7D4, OR7E24, OR7G1, OR7G2, OR7G3, OR8A1, OR8B12, OR8B2, OR8B3, OR8B4, OR8B8, OR8D1, OR8D2, OR8D4, OR8G1, OR8G2P, OR8G3, OR8G5, OR8H1, OR8H2, OR8H3, OR8I2, OR8J1, OR8J2, OR8J3, OR8K1, OR8K3, OR8K5, OR8S1, OR8U1, OR8U3, OR8U8, OR8U9, OR9A1P, OR9A2, OR9A4, OR9G1
OR9G4, OR9G9, OR9I1, OR9K2, OR9Q1, OR9Q2, OXER1, OXGR1, OXTR, P2RY1, P2RY10, P2RY11, P2RY12, P2RY13, P2RY14, P2RY2, P2RY4, P2RY6, P2RY8, PAWR, PGR, PIK3CB, PKD1L2, PKD1L3, PRKACB, PRLHR, PROKR1, PROKR2, PTAFR, PTGDR, PTGDR2, PTGER1, PTGER2, PTGER3, PTGER4, PTGFR, PTGIR, PTH1R, PTH2R, PTK2, PTK2B, QRFPR, RACK1, RGR, RGS7BP, RGS9BP, RHO, RLN3, RRH, RTP1
RTP2, RTP4, RXFP1, RXFP2, RXFP3, RXFP4, S1PR1, S1PR2, S1PR3, S1PR4, S1PR5, SCTR, SLC39A9, SLC52A1, SLC52A2, SMO, SSTR1, SSTR2, SSTR3, SSTR4, SSTR5, SUCNR1, TAAR1, TAAR2, TAAR3P, TAAR5, TAAR6, TAAR8, TAAR9, TACR1, TACR2, TACR3, TAFA5, TAS1R1, TAS1R2, TAS1R3, TAS2R1, TAS2R10, TAS2R13, TAS2R14, TAS2R16, TAS2R19, TAS2R20, TAS2R3, TAS2R30, TAS2R31, TAS2R33, TAS2R36, TAS2R38, TAS2R39
TAS2R4, TAS2R40, TAS2R41, TAS2R42, TAS2R43, TAS2R45, TAS2R46, TAS2R5, TAS2R50, TAS2R60, TAS2R7, TAS2R8, TAS2R9, TBXA2R, TM2D1, TMED10, TMED2, TPRA1, TRHR, TSHR, UBQLN2, USP20, USP33, UTS2R, VIPR1, VIPR2, VN1R1, VN1R17P, VN1R2, VN1R3, VN1R4, VN1R5, XCR1, ZDHHC7

Category: gpcr